Reaction: S-Adenosyl-L-methionine + Phosphatidylethanolamine <-> S-Adenosyl-L-homocysteine + Phosphatidyl-N-methylethanolamine (SABIO-RK)

Ricinus communis: phosphatidylethanolamine N-methyltransferase (EC 2.1.1.17). Source: Phosphatidylcholine synthesis in castor bean endosperm (PMID 16659487).
  - Phosphatidylethanolamine + S-Adenosyl-L-methionine => S-Adenosyl-L-homocysteine + Phosphatidyl-N-methylethanolamine; tissue endosperm; rate law Michaelis-Menten; pH 9, 37 °C; Km(S-Adenosyl-L-methionine) 3.1e-05 M, concentration(Phosphatidylethanolamine) 0.0002 M, concentration(S-Adenosyl-L-methionine) 1.5e-05 to 0.0003 M